Reaction: solabiose (MNXM1118786) + phosphate (MNXM9) = alpha-D-glucose 1-phosphate (MNXM1364214) + aldehydo-D-galactose (MNXM162496)
Mass and charge balanced.
Compounds:
- solabiose (MNXM1118786; chebi:155139), C12H22O11, charge 0, SMILES OC[C@H]1OC(O)[C@H](O)[C@@H](O[C@@H]2O[C@H](CO)[C@@H](O)[C@H](O)[C@H]2O)[C@H]1O
- phosphate (MNXM9; chebi:43474), HO4P, charge -2, SMILES [H]OP(=O)([O-])[O-]
- alpha-D-glucose 1-phosphate (MNXM1364214; chebi:58601), C6H11O9P, charge -2, SMILES O=P([O-])([O-])O[C@H]1O[C@H](CO)[C@@H](O)[C@H](O)[C@H]1O
- aldehydo-D-galactose (MNXM162496; chebi:17118), C6H12O6, charge 0, SMILES O=C[C@H](O)[C@@H](O)[C@@H](O)[C@H](O)CO

The same reaction in each source database:
- MetaCyc: solabiose + phosphate <=> alpha-D-glucopyranose 1-phosphate + D-galactose

Names: solabiose phosphorylase
EC numbers: 2.4.1.389 (solabiose phosphorylase)
Source identifiers: MetaCyc RXN-23100
MetaNetX MNXR199791
